Type: protein
Organism: Homo sapiens

Curated causal relations that act on it:
PB28 dihydrochloride (chemical) up-regulates the activity of [this protein] by chemical activation.
  Evidence (PMID 16891467; Homo sapiens, MCF-7 cell): Cyclohexylpiperazine derivative PB28, a σ2 agonist and σ1 antagonist receptor, inhibits cell growth, modulates P-glycoprotein, and synergizes with anthracyclines in breast cancer

Regulated entity: TMEM97
Identifier: Q5BJF2
Protein name: Sigma intracellular receptor 2